Ortholog: (Z)-gamma-bisabolene synthase
KEGG ortholog K15795
Symbol: TPS12_13
EC: 4.2.3.40

## Reactions catalysed
- trans,trans-Farnesyl diphosphate <=> gamma-Bisabolene + Diphosphate (R09620)

## Pathways
- Sesquiterpenoid and triterpenoid biosynthesis (map00909)

## Functional classification
- Enzymes > 4. Lyases > 4.2  Carbon-oxygen lyases > 4.2.3  Acting on phosphates > 4.2.3.40  (Z)-gamma-bisabolene synthase

## Genes in model organisms
- Arabidopsis thaliana (thale cress): TPS12, TPS13

## Cross-references
- GO: 0052683

## References
- Ro DK et al. Microarray expression profiling and functional characterization of AtTPS genes: duplicated Arabidopsis thaliana sesquiterpene synthase genes At4g13280 and At4g13300 encode root-specific and wound-inducible (Z)-gamma-bisabolene synthases. Arch Biochem Biophys 448:104-16 (2006) doi:10.1016/j.abb.2005.09.019
